Organism: Escherichia fergusonii (strain ATCC 35469 / DSM 13698 / CCUG 18766 / IAM 14443 / JCM 21226 / LMG 7866 / NBRC 102419 / NCTC 12128 / CDC 0568-73)

Sub-pathway: protoheme from protoporphyrin-IX
Step 1 of 1: Ferrochelatase, gene hemH (EFER_0525), UniProt B7LV14, EC 4.98.1.1
  heme b + 2 H(+) = protoporphyrin IX + Fe(2+) [RHEA:22584]
  Location: Cytoplasm
  Evidence for the pathway: by sequence model

Pathway: protoheme biosynthesis (porphyrin-containing compound metabolism) in Escherichia fergusonii (strain ATCC 35469 / DSM 13698 / CCUG 18766 / IAM 14443 / JCM 21226 / LMG 7866 / NBRC 102419 / NCTC 12128 / CDC 0568-73).
